# S15 regulon

Organism: Shewanella piezotolerans WP3
Source: RegPrecise 3
Regulator type: RNA regulatory element
Size: 1 genes in 1 operons
Method: comparative genomics reconstruction; positions are relative to the first gene's start codon

Regulated operons:
- rpsO. Element: ACTTTGGCTGAGTTA... at -57 (score 102.3). Genes: rpsO (swp_1221): SSU ribosomal protein S15p (S13e).

Biological process: Ribosome biogenesis
Regulator family: RF00114
Regulog: S15 - Shewanellaceae
